Organism: Beijerinckia indica subsp. indica (strain ATCC 9039 / DSM 1715 / NCIMB 8712)

Sub-pathway: (S)-dihydroorotate from bicarbonate
Step 2 of 3: Aspartate carbamoyltransferase catalytic subunit, gene pyrB (Bind_3418), UniProt B2IEN5, EC 2.1.3.2
  carbamoyl phosphate + L-aspartate = N-carbamoyl-L-aspartate + phosphate + H(+) [RHEA:20013]
  Evidence for the pathway: by sequence model

Pathway: UMP biosynthesis via de novo pathway (pyrimidine metabolism) in Beijerinckia indica subsp. indica (strain ATCC 9039 / DSM 1715 / NCIMB 8712).
